Exchange Reaction in an organism that the file does not name
Subsystem of OptFlux repository model iCM925, a genome-scale metabolic model of an organism that the file does not name. It holds 19 reactions.

- 4abz ⇌ 4-Aminobenzoate in the extracellular. ex_4abz(e), no gene assigned.
- ac → Acetate in the extracellular. ex_ac(e), no gene assigned.
- acetone → Acetone in the extracellular. ex_acetone(e), no gene assigned.
- btn ⇌ Biotin in the extracellular. ex_btn(e), no gene assigned.
- but → Butyrate (n-C4:0) in the extracellular. ex_but(e), no gene assigned.
- co2 → CO2 in the extracellular. ex_co2(e), no gene assigned.
- etoh → Ethanol in the extracellular. ex_etoh(e), no gene assigned.
- glc-D ⇌ D-Glucose in the extracellular. ex_glc-D(e), no gene assigned.
- h ⇌ Hydrogen in the extracellular. ex_h(e), no gene assigned.
- h2 → H2O in the extracellular. ex_h2(e), no gene assigned.
- h2o ⇌ H+ in the extracellular. ex_h2o(e), no gene assigned.
- lac-D → D-Lactate in the extracellular. ex_lac-D(e), no gene assigned.
- lac-L → L-Lactate in the extracellular. ex_lac-L(e), no gene assigned.
- nh4 ⇌ Ammonium in the extracellular. ex_nh4(e), no gene assigned.
- pi ⇌ Phosphate in the extracellular. ex_pi(e), no gene assigned.
- so4 ⇌ Sulfate in the extracellular. ex_so4(e), no gene assigned.
- succ → Succinate in the extracellular. ex_succ(e), no gene assigned.
- thm ⇌ Thiamin in the extracellular. ex_thm(e), no gene assigned.
Boundary reactions, extracellular, leaves the system: butoh.